DHCR7: innate immunity interactions
Curated in InnateDB. Organism: Homo sapiens.

FADS1 physically associates with DHCR7 (physical association). anti tag coimmunoprecipitation, epithelial cell, embryonic kidney cell line, PMID 17353931